Reaction: ATP + Sphinganine <-> ADP + Sphinganine 1-phosphate (SABIO-RK)

Homo sapiens: sphinganine kinase (EC 2.7.1.91).
  Sphinganine + ATP => ADP + Sphinganine 1-phosphate; rate law Michaelis-Menten; pH 7.4, 37 °C; Km(Sphinganine) 2e-05 ± 2e-06 M, kcat 35 s^-1, kcat/Km(Sphinganine) 0.00018 M^-1 s^-1, concentration(Sphinganine) 5e-07 to 0.0002 M
  ATP + Sphinganine => Sphinganine 1-phosphate + ADP; rate law Michaelis-Menten; recombinant; pH 7.4, 37 °C; kcat/Km(Sphinganine) 0.00039 M^-1 s^-1, Km(Sphinganine) 1.9e-05 ± 2e-06 M, kcat 76 s^-1, concentration(Sphinganine) 5e-07 to 0.0002 M
Saccharomyces cerevisiae: sphinganine kinase (EC 2.7.1.91), LCB5 (Q06147). Source: The LCB4 (YOR171c) and LCB5 (YLR260w) genes of Saccharomyces encode sphingoid long chain base kinases (PMID 9677363).
  Sphinganine + ATP => ADP + Sphinganine 1-phosphate; cofactor Mg2+; recombinant; pH 8.1, 30 °C; concentration(ATP) 0.001 M, concentration(Mg2+) 0.001 M, Km(Sphinganine) 2e-06 ± 1e-06 M, concentration(unknown compound) 0.01 to 0.5 mg/ml
Saccharomyces cerevisiae: sphinganine kinase (EC 2.7.1.91), LCB4 (Q12246). Source: The LCB4 (YOR171c) and LCB5 (YLR260w) genes of Saccharomyces encode sphingoid long chain base kinases (PMID 9677363).
  Sphinganine + ATP => ADP + Sphinganine 1-phosphate; cofactor Mg2+; recombinant; pH 8.1, 30 °C; concentration(ATP) 0.001 M, concentration(unknown compound) 0.01 to 0.5 mg/ml, Km(Sphinganine) 7.7e-06 ± 6e-07 M, concentration(Sphinganine) 0 to 5e-06 M, concentration(Mg2+) 0.001 M
  Sphinganine + ATP => ADP + Sphinganine 1-phosphate; cofactor Mg2+; recombinant; pH 8.1, 30 °C; concentration(unknown compound) 0.01 to 0.5 mg/ml, concentration(Mg2+) 0.001 M, Km(ATP) 2.5e-05 ± 3.2e-06 M, concentration(Sphinganine) 7e-06 M